Complex: BRD4-RFC complex
Species: Homo sapiens
Database: CORUM
Description: BRD4 regulates cell cycle progression from G1 to S phase by interacting with RFC1.
Functions: G1/S transition of mitotic cell cycle; mitotic cell cycle; nucleus; regulation of cell cycle
Cell line: HeLa cells
Purification: anti tag coimmunoprecipitation
Reference: PMID 12192049

Subunits (6):
- RFC3 (replication factor C subunit 3): Replication factor C subunit 3
- RFC5 (replication factor C subunit 5): Replication factor C subunit 5
- RFC4 (replication factor C subunit 4): Replication factor C subunit 4
- RFC2 (replication factor C subunit 2): Replication factor C subunit 2
- BRD4 (bromodomain containing 4): Bromodomain-containing protein 4
- RFC1 (replication factor C subunit 1): Replication factor C subunit 1
